Butylamine in an organism that the file does not name
Subsystem of OptFlux repository model iMA871, a genome-scale metabolic model of an organism that the file does not name. It holds 2 reactions and 6 genes.

reaction | equation | compartment | EC | gene rule | PMID
Amine oxidase (maoN, AO-I, AO-II) | H2O_H2O + Oxygen_O2 + n-butylamine <=> NH3_H3N + Hydrogen peroxide_H2O2 + Butanal_C4H8O | cytoplasm | 1.4.3.6 | ((((g37354 or g54408) or g45789) or g120706) or g57198) or g204355 | -
Butanal dehydrogenase | NAD(+)_C21H27N7O14P2 + Coenzyme A_C21H36N7O16P3S + Butanal_C4H8O <=> NADH_C21H29N7O14P2 + Butanoyl-CoA | cytoplasm | 1.2.1.57 | - | -

Genes: g37354, g54408, g45789, g120706, g57198, g204355